RANKL-perturbed network and master regulators
RANK- and c-Met-mediated signal network promotes prostate cancer metastatic colonization. Gina Chia-Yi Chu, et al. Endocr Relat Cancer. 2014 Apr;21(2):311-326. PMC3959765, Figure 3

RANKL-perturbed network and master regulators. (A) RANKL pathway with upregulated genes in RANKL-overexpressing cells. RANKL-perturbed signaling and key TFs are shown. Node colors represent fold change in RANKL-overexpressing cells compared with controls. EMT, epithelial-to-mesenchymal transition; Development, development-related genes including differentiation and stemness; NE, neuroendocrine differentiation. (B) Independent analysis to identify master regulators predicted by master regulator analysis (MRA) score, which is −log10 transformed value of significance (P values). (C) Bioinformatics analysis using g:Profiler revealed that bone-related diseases are representative features of RANKL-overexpressing LNCaP cells.

Text mining of the figure suggests these Homo sapiens genes: SOX2, MAX, FOXA2, RELA, MYC, TIMP1, TGFB2, CAV2, CDH2, VCAN, VIM, TGFB1, TCF4, ITGB1, TGFB3, PTK2, SERPINE1, WNT5A, HIF1A, ZEB1, TWIST1, AKT3, MAP3K14, FHL2, FN1, SYK, GAB2, INHBA, TGFBR2, HOXA3, HOXB3, KLF10, HOXB9, HOXA13, GATA6, WNT3, POU2F1, CBL, MAP3K7, CDC42, SRC, TRAF3, TRAF6, MAPK14, ETS1, PPARG, PAX6, ID1, IL6, VEGFC, NRP1, VEGFA, ENO2, AURKA, MEN1, SOX9
